Selenocysteinyl-tRNA(Sec) biosynthesis in Nitrosococcus oceani (strain ATCC 19707 / BCRC 17464 / JCM 30415 / NCIMB 11848 / C-107)

Class: Aminoacyl-tRNA biosynthesis

Sub-pathway: L-seryl-tRNA(Sec) from L-serine and tRNA(Sec)
Step 1 of 1: Serine--tRNA ligase, gene serS (Noc_1036), UniProt Q3JCA2, EC 6.1.1.11
  tRNA(Ser) + L-serine + ATP = L-seryl-tRNA(Ser) + AMP + diphosphate + H(+) [RHEA:12292]
  tRNA(Sec) + L-serine + ATP = L-seryl-tRNA(Sec) + AMP + diphosphate + H(+) [RHEA:42580]
  Location: Cytoplasm
  Function: Catalyzes the attachment of serine to tRNA(Ser). Is also able to aminoacylate tRNA(Sec) with serine, to form the misacylated tRNA L-seryl-tRNA(Sec), which will be further converted into selenocysteinyl-tRNA(Sec).
  Evidence for the pathway: by sequence model
